ADP-sugar pyrophosphatase (gene NUDT5, UniProt Q9JKX6, HMDBP12407); also called 8-oxo-dGDP phosphatase, Nuclear ATP-synthesis protein NUDIX5, Nucleoside diphosphate-linked moiety X motif 5, Nudix motif 5

Organism: Mus musculus
EC: 3.6.1.13, 3.6.1.58, 2.7.7.96
Specific function: Enzyme that can either act as an ADP-sugar pyrophosphatase in absence of diphosphate or catalyze the synthesis of ATP in presence of diphosphate (By similarity). In absence of diphosphate, hydrolyzes with similar activities various modified nucleoside diphosphates such as ADP-ribose, ADP-mannose, ADP-glucose, 8-oxo-GDP and 8-oxo-dGDP (PubMed:10722730). Can also hydrolyze other nucleotide sugars with low activity (PubMed:10722730). In presence of diphosphate, mediates the synthesis of ATP in the nucleus by catalyzing the conversion of ADP-ribose to ATP and ribose 5-phosphate (By similarity). Nuclear ATP synthesis takes place when dephosphorylated at Thr-44 (By similarity). Nuclear ATP generation is required for extensive chromatin remodeling events that are energy-consuming (By similarity). Does not play a role in U8 snoRNA decapping activity (PubMed:21070968). Binds U8 snoRNA (PubMed:21070968).
Domains: NUDIX (PF00293)

Reactions:
ADP-sugar + Water = Adenosine monophosphate + alpha-D-aldose 5-phosphate (experimental data)
reaction R01054 (experimental data)

Pathways:
Purine metabolism (map00230)

Gene Ontology:
Biological process: ribose phosphate metabolic process; nucleobase-containing compound metabolic process; chromatin remodeling; D-ribose catabolic process; ribonucleoside diphosphate catabolic process; nucleoside phosphate metabolic process; ATP generation from poly-ADP-D-ribose
Cellular component: nucleus
Molecular function: nucleoside-diphosphatase activity; 8-oxo-GDP phosphatase activity; magnesium ion binding; 8-oxo-dGDP phosphatase activity; nucleotidyltransferase activity; snoRNA binding; protein homodimerization activity; ADP-ribose diphosphatase activity; identical protein binding; ADP-sugar diphosphatase activity

References:
PMID 15489334, PMID 10722730, PMID 16141072, PMID 21183079, PMID 19468303, PMID 19131326, PMID 21070968